WILSON_NMF_CLUSTER_10
Arabidopsis thaliana, PlantGSEA

Induced by plant hormone treatment. Clusters defined by non-negative matrix factorization by Wilson et al (to be published)

Collection: other

Genes (150):
- PYK10 (Glycosyl hydrolase superfamily protein)
- ABCG6 (ABC-2 type transporter family protein)
- TPS12 (terpenoid synthase 12)
- FLS5 (flavonol synthase 5)
- GAD (glutamate decarboxylase)
- AT4G15390 (HXXXD-type acyl-transferase family protein)
- NAC047 (NAC domain containing protein 47)
- OSM34 (osmotin 34)
- MDHAR (monodehydroascorbate reductase)
- AT2G38390 (Peroxidase superfamily protein)
- AT5G44550 (Uncharacterized protein family (UPF0497))
- CYP708A2 (cytochrome P450, family 708, subfamily A, polypeptide 2)
- GSTU8 (glutathione S-transferase TAU 8)
- ABCG37 (pleiotropic drug resistance 9)
- AT2G21100 (Disease resistance-responsive (dirigent-like protein) family protein)
- ENDO5 (endonuclease 5)
- AT3G13610 (2-oxoglutarate (2OG) and Fe(II)-dependent oxygenase superfamily protein)
- AT2G18210 (uncharacterized protein)
- AT4G15610 (Uncharacterized protein family (UPF0497))
- JAL34 (Mannose-binding lectin superfamily protein)
- BGLU22 (Glycosyl hydrolase superfamily protein)
- LAC3 (laccase 3)
- AT1G30700 (FAD-binding Berberine family protein)
- MLP43 (MLP-like protein 43)
- CYP79B2 (cytochrome P450, family 79, subfamily B, polypeptide 2)
- AT4G38080 (hydroxyproline-rich glycoprotein family protein)
- AT2G48130 (Bifunctional inhibitor/lipid-transfer protein/seed storage 2S albumin superfamily protein)
- AT5G44380 (FAD-binding Berberine family protein)
- AT4G22212 (defensin-like protein)
- SBT4.12 (subtilase 4.12)
- AT5G12420 (O-acyltransferase (WSD1-like) family protein)
- DOX1 (Peroxidase superfamily protein)
- HCHIB (basic chitinase)
- GH3.17 (Auxin-responsive GH3 family protein)
- LOX1 (lipoxygenase 1)
- AIR1 (Auxin-Induced in Root cultures 1)
- MYB45 (myb domain protein 45)
- OMTF3 (S-adenosyl-L-methionine-dependent methyltransferases superfamily protein)
- ChiC (Glycosyl hydrolase family protein with chitinase insertion domain-containing protein)
- AT3G22620 (Bifunctional inhibitor/lipid-transfer protein/seed storage 2S albumin superfamily protein)
- UGT73B2 (UDP-glucosyltransferase 73B2)
- AT3G16530 (Legume lectin family protein)
- AT3G62040 (Haloacid dehalogenase-like hydrolase (HAD) superfamily protein)
- HSFA7A (heat shock transcription factor A7A)
- MT1C (metallothionein 1C)
- Prx37 (Peroxidase superfamily protein)
- AT2G05510 (Glycine-rich protein family)
- AT5G26280 (TRAF-like family protein)
- PELPK1 (hydroxyproline-rich glycoprotein family protein)
- AT1G14120 (2-oxoglutarate (2OG) and Fe(II)-dependent oxygenase superfamily protein)
- AT3G57010 (Calcium-dependent phosphotriesterase superfamily protein)
- RCI3 (Peroxidase superfamily protein)
- AT5G66390 (Peroxidase superfamily protein)
- CYP86A1 (cytochrome P450, family 86, subfamily A, polypeptide 1)
- AT4G12500 (Bifunctional inhibitor/lipid-transfer protein/seed storage 2S albumin superfamily protein)
- AT1G68850 (Peroxidase superfamily protein)
- DIN11 (2-oxoglutarate (2OG) and Fe(II)-dependent oxygenase superfamily protein)
- JAL22 (jacalin-related lectin 22)
- AT2G44380 (Cysteine/Histidine-rich C1 domain family protein)
- EDA21 (embryo sac development arrest 21)
- AT5G37690 (SGNH hydrolase-type esterase superfamily protein)
- MLP34 (MLP-like protein 34)
- AT5G46900 (Bifunctional inhibitor/lipid-transfer protein/seed storage 2S albumin superfamily protein)
- WRKY65 (WRKY DNA-binding protein 65)
- AT1G22440 (Zinc-binding alcohol dehydrogenase family protein)
- ABCB4 (ATP binding cassette subfamily B4)
- AT1G09310 (plant/protein (Protein of unknown function, DUF538))
- TPS-CIN (terpene synthase-like sequence-1,8-cineole)
- AT5G37990 (S-adenosyl-L-methionine-dependent methyltransferase superfamily protein)
- AT2G21045 (Rhodanese/Cell cycle control phosphatase superfamily protein)
- LAC8 (laccase 8)
- AT2G22510 (hydroxyproline-rich glycoprotein family protein)
- EARLI1 (Bifunctional inhibitor/lipid-transfer protein/seed storage 2S albumin superfamily protein)
- AT4G30170 (Peroxidase family protein)
- SULTR1;2 (sulfate transporter 1;2)
- AT4G12490 (Bifunctional inhibitor/lipid-transfer protein/seed storage 2S albumin superfamily protein)
- AT1G30720 (FAD-binding Berberine family protein)
- XTH7 (xyloglucan endotransglucosylase/hydrolase 7)
- XTH31 (xyloglucan endo-transglycosylase-related 8)
- MLP329 (MLP-like protein 329)
- MLP165 (MLP-like protein 165)
- AT3G21770 (Peroxidase superfamily protein)
- AT2G05540 (Glycine-rich protein family)
- AT4G13180 (NAD(P)-binding Rossmann-fold superfamily protein)
- EDA4 (Bifunctional inhibitor/lipid-transfer protein/seed storage 2S albumin superfamily protein)
- AT5G26260 (TRAF-like family protein)
- AT5G64120 (Peroxidase superfamily protein)
- XTH19 (xyloglucan endotransglucosylase/hydrolase 19)
- CYP71A19 (cytochrome P450, family 71, subfamily A, polypeptide 19)
- AGP2 (arabinogalactan protein 2)
- AT3G20370 (TRAF-like family protein)
- GRXS13 (Glutaredoxin family protein)
- AT4G20390 (Uncharacterized protein family (UPF0497))
- AT3G58550 (Bifunctional inhibitor/lipid-transfer protein/seed storage 2S albumin superfamily protein)
- AT2G47550 (Plant invertase/pectin methylesterase inhibitor superfamily)
- AT4G11290 (Peroxidase superfamily protein)
- IGMT1 (O-methyltransferase family protein)
- AT2G18140 (Peroxidase superfamily protein)
- IGMT3 (O-methyltransferase family protein)
- AT5G38020 (S-adenosyl-L-methionine-dependent methyltransferases superfamily protein)
- FAR4 (fatty acid reductase 4)
- CYP81F2 (cytochrome P450, family 81, subfamily F, polypeptide 2)
- GPAT5 (glycerol-3-phosphate acyltransferase 5)
- RLP12 (receptor like protein 12)
- HRS1 (myb-like transcription factor family protein)
- AT4G36610 (alpha/beta-Hydrolases superfamily protein)
- AT2G23540 (GDSL-like Lipase/Acylhydrolase superfamily protein)
- NAI2 (DNA topoisomerase-like protein)
- AT4G36430 (Peroxidase superfamily protein)
- AT5G64100 (Peroxidase superfamily protein)
- FACT (HXXXD-type acyl-transferase family protein)
- AT5G09480 (hydroxyproline-rich glycoprotein family protein)
- NAS1 (nicotianamine synthase 1)
- RWP1 (HXXXD-type acyl-transferase family protein)
- AT1G74460 (GDSL-like Lipase/Acylhydrolase superfamily protein)
- AT3G22600 (Bifunctional inhibitor/lipid-transfer protein/seed storage 2S albumin superfamily protein)
- AT2G47200 (uncharacterized protein)
- PPC3 (phosphoenolpyruvate carboxylase 3)
- PRR2 (pinoresinol reductase 2)
- AT2G35380 (Peroxidase superfamily protein)
- DR4 (drought-repressed 4)
- AT1G52200 (PLAC8 family protein)
- AT2G18370 (Bifunctional inhibitor/lipid-transfer protein/seed storage 2S albumin superfamily protein)
- PELPK2 (hydroxyproline-rich glycoprotein family protein)
- EXT4 (extensin 4)
- AT1G09740 (Adenine nucleotide alpha hydrolases-like superfamily protein)
- FAR5 (fatty acid reductase 5)
- UCC2 (uclacyanin 2)
- AT2G37130 (Peroxidase superfamily protein)
- ATBFRUCT1 (Glycosyl hydrolases family 32 protein)
- CYP705A5 (cytochrome P450, family 705, subfamily A, polypeptide 5)
- JAL31 (jacalin-related lectin 31)
- LAC7 (laccase 7)
- AT4G16260 (Glycosyl hydrolase superfamily protein)
- AT1G26930 (Galactose oxidase/kelch repeat superfamily protein)
- GSTU1 (glutathione S-transferase TAU 1)
- KTI1 (kunitz trypsin inhibitor 1)
- AT4G20860 (FAD-binding Berberine family protein)
- CYP81F4 (cytochrome P450, family 81, subfamily F, polypeptide 4)
- UGT76B1 (UDP-Glycosyltransferase superfamily protein)
- AT5G23830 (MD-2-related lipid recognition domain-containing protein)
- UPI (Serine protease inhibitor, potato inhibitor I-type family protein)
- AT5G38030 (MATE efflux family protein)
- AZI1 (azelaic acid induced 1)
- JAL33 (Mannose-binding lectin superfamily protein)
- AT3G13650 (Disease resistance-responsive (dirigent-like protein) family protein)
- ST2A (sulfotransferase 2A)
- PR4 (pathogenesis-related 4)
- AT3G26470 (Powdery mildew resistance protein, RPW8 domain-containing protein)
- PHT1;2 (phosphate transporter 2)
